Bacteriochlorophyll biosynthesis in Rhodobacter capsulatus (strain ATCC BAA-309 / NBRC 16581 / SB1003)

Class: Porphyrin-containing compound metabolism

Member: Magnesium-chelatase 60 kDa subunit, gene bchD (RCAP_rcc00676), UniProt P26175, EC 6.6.1.1
  protoporphyrin IX + Mg(2+) + ATP + H2O = Mg-protoporphyrin IX + ADP + phosphate + 3 H(+) [RHEA:13961]
  Function: Involved in bacteriochlorophyll biosynthesis; introduces a magnesium ion into protoporphyrin IX to yield Mg-protoporphyrin IX.
Member: Magnesium-chelatase 38 kDa subunit, gene bchI (RCAP_rcc00677), UniProt P26239, EC 6.6.1.1
  protoporphyrin IX + Mg(2+) + ATP + H2O = Mg-protoporphyrin IX + ADP + phosphate + 3 H(+) [RHEA:13961]
  Function: Involved in bacteriochlorophyll biosynthesis; introduces a magnesium ion into protoporphyrin IX to yield Mg-protoporphyrin IX.
Member: Chlorophyllide reductase 35.5 kDa chain, gene bchX (RCAP_rcc00687), UniProt P26177, EC 1.3.7.15
  3-deacetyl-3-vinylbacteriochlorophyllide a + 2 oxidized [2Fe-2S]-[ferredoxin] + ADP + phosphate = chlorophyllide a + 2 reduced [2Fe-2S]-[ferredoxin] + ATP + H2O + H(+) [RHEA:37051] PMID:16571720
  bacteriochlorophyllide a + 2 oxidized [2Fe-2S]-[ferredoxin] + ADP + phosphate = 3-acetyl-3-devinylchlorophyllide a + 2 reduced [2Fe-2S]-[ferredoxin] + ATP + H2O + H(+) [RHEA:48944] PMID:16571720
  3-deacetyl-3-(1-hydroxyethyl)bacteriochlorophyllide a + 2 oxidized [2Fe-2S]-[ferredoxin] + ADP + phosphate = 3-devinyl-3-(1-hydroxyethyl)chlorophyllide a + 2 reduced [2Fe-2S]-[ferredoxin] + ATP + H2O + H(+) [RHEA:48948] PMID:16571720
  Cofactors: [4Fe-4S] cluster
  Function: Converts chlorophylls (Chl) into bacteriochlorophylls (BChl) by reducing ring B of the tetrapyrrole.
Member: Chlorophyllide reductase subunit Z, gene bchZ (RCAP_rcc00689), UniProt P26179, EC 1.3.7.15
  3-deacetyl-3-vinylbacteriochlorophyllide a + 2 oxidized [2Fe-2S]-[ferredoxin] + ADP + phosphate = chlorophyllide a + 2 reduced [2Fe-2S]-[ferredoxin] + ATP + H2O + H(+) [RHEA:37051] PMID:16571720
  bacteriochlorophyllide a + 2 oxidized [2Fe-2S]-[ferredoxin] + ADP + phosphate = 3-acetyl-3-devinylchlorophyllide a + 2 reduced [2Fe-2S]-[ferredoxin] + ATP + H2O + H(+) [RHEA:48944] PMID:16571720
  3-deacetyl-3-(1-hydroxyethyl)bacteriochlorophyllide a + 2 oxidized [2Fe-2S]-[ferredoxin] + ADP + phosphate = 3-devinyl-3-(1-hydroxyethyl)chlorophyllide a + 2 reduced [2Fe-2S]-[ferredoxin] + ATP + H2O + H(+) [RHEA:48948] PMID:16571720
